Organism: Homo sapiens
Source: UniProt family, subfamily

Members (20):
- GALNT1, GALNT10, GALNT11, GALNT12, GALNT13, GALNT14, GALNT15, GALNT16, GALNT17, GALNT18, GALNT2, GALNT3, GALNT4, GALNT5, GALNT6, GALNT7, GALNT8, GALNT9, GALNTL5, GALNTL6

Category: GalNAc-T